ERK cascade ( GPCR signaling (G alpha s, PKA and ERK) )

Organism: Homo sapiens
Source: INOH (Pathway Commons 12) MI0012395

PMID: 14734786

Steps in order:

Step 1. Phosphorylation
MEK -> MEK_p {phosphorylated}
Compartment: plasma membrane (extrinsic to internal side of plasma membrane)
Catalysed by: B-Raf_act
Where:
  MEK: family of Homo sapiens MAP2K2, MAP2K1; Caenorhabditis elegans mek-2; Drosophila melanogaster Dsor1
  MEK_p: family of Homo sapiens MAP2K2, MAP2K1; Caenorhabditis elegans mek-2; Drosophila melanogaster Dsor1
  B-Raf_act: any of BRAF
PMID: 11752597
Follows, from another pathway: B-Raf activation signaling ( GPCR signaling (G alpha s, PKA and ERK) ); B-Raf activation signaling ( GPCR signaling (G alpha s, Epac and ERK) )
Followed by: step 2

Step 2. Phosphorylation
ERK -> ERK_p {phosphorylated}
Compartment: plasma membrane (extrinsic to internal side of plasma membrane)
Catalysed by: MEK_p {phosphorylated}
Where:
  ERK: family of Homo sapiens MAPK3, MAPK1; Caenorhabditis elegans mpk-1; Drosophila melanogaster rl
  ERK_p: family of Homo sapiens MAPK3, MAPK1; Caenorhabditis elegans mpk-1; Drosophila melanogaster rl
PMID: 14734786

Members (5): BRAF, MAP2K1, MAP2K2, MAPK1, MAPK3
Caenorhabditis elegans genes: mek-2, mpk-1
Drosophila melanogaster genes: Dsor1, rl